MNXR195799: S-adenosyl-L-methionine:kaempferol 3-O-methyltransferase

Reaction: 3-O-methylkaempferol (MNXM10060) + S-adenosyl-L-homocysteine (MNXM1102167) + H(+) (MNXM1) = S-adenosyl-L-methionine (MNXM1363767) + kaempferol (MNXM1672)
Mass and charge balanced.
EC numbers: 2.1.1; 2.1.1.76 (quercetin 3-O-methyltransferase)

The same reaction in each source database:
- KEGG R05035 (S-adenosyl-L-methionine:kaempferol 3-O-methyltransferase; S-adenosyl-L-methionine:3,5,7,4'-tetrahydroxyfavone 3-O-methyltransferase): S-Adenosyl-L-methionine + Kaempferol <=> S-Adenosyl-L-homocysteine + C05902
- MetaCyc RXN-13935: S-adenosyl-L-methionine + kaempferol => 3-O-methylkaempferol + S-adenosyl-L-homocysteine
- Rhea 74743: kaempferol + S-adenosyl-L-methionine = 3-O-methylkaempferol + S-adenosyl-L-homocysteine + H(+)
- ModelSEED rxn39477 (S-Adenosyl-L-methionine:kaempferol 3-O-methyltransferase): S-Adenosyl-L-methionine + Kaempferol = S-Adenosyl-homocysteine + H+ + 3-Methoxyapigenin
